Reaction catalysed:
- D-erythrulose 1-phosphate = L-erythrulose 1-phosphate
Rhea reactions: D-erythrulose 1-phosphate = L-erythrulose 1-phosphate (RHEA:49584)
Pathways recorded on its proteins:
- Carbohydrate metabolism; erythritol degradation (1)

Swiss-Prot proteins (1 in 1 organisms):
- Brucella abortus (strain 2308): eryC (Q2YIQ3)

This is EC 5.1.3.38, D-erythrulose 1-phosphate 3-epimerase.
Class: Isomerases (EC 5.-.-.-) > Racemases and epimerases (EC 5.1.-.-) > Acting on carbohydrates and derivatives (EC 5.1.3.-)
Comments:
- The enzyme, characterized from the pathogenic bacterium Brucella abortus, which causes brucellosis in livestock, participates in erythritol catabolism.
